# SEMA4G
Organism: Homo sapiens
Protein name: Semaphorin-4G

Ligands in cell-cell communication lists:
1. PLXNB2 (Plexin-B2): listed by Baccin 2019 (via LIANA), OmniPath ligrecextra; most lists have ligand and receptor the other way round
2. LRRTM2 (Leucine-rich repeat transmembrane neuronal protein 2): listed by Cellinker (via LIANA)
3. PLXNB1 (Plexin-B1): listed by Cellinker (via LIANA)
4. PLXNB3 (Plexin-B3): listed by Cellinker (via LIANA)